# Phospho-N-acetylmuramoyl-pentapeptide-transferase (mraY, PA4415); also called UDP-MurNAc-pentapeptide phosphotransferase

Organism: Pseudomonas aeruginosa PAO1
Location: Cell inner membrane; Multi-pass membrane protein
General function: Involved in phospho-N-acetylmuramoyl-pentapeptide-transferase activity
Specific function: First step of the lipid cycle reactions in the biosynthesis of the cell wall peptidoglycan

## Metabolites
Di-trans,poly-cis-undecaprenyl phosphate; Mur2Ac(oyl-L-Ala-gamma-D-Glu-L-Lys-D-Ala-D-Ala)-diphosphoundecaprenol; MurAc(oyl-L-Ala-D-gamma-Glu-L-Lys-D-Ala-D-Ala)-diphospho-undecaprenol; N-Acetylmuramoyl-L-alanyl-D-glutamyl-L-lysyl-D-alanyl-D-alanine-diphosphoundecaprenyl-N-acetylglucosamine; N-Acetylmuramoyl-L-alanyl-D-glutamyl-meso-2,6-diaminopimelyl-D-alanyl-D-alanine-diphosphoundecaprenol; UDP-Mur2Ac(oyl-L-Ala-gamma-D-Glu-L-Lys-D-Ala-D-Ala); UDP-N-acetyl-α-D-muramoyl-L-alanyl-γ-D-glutamyl-meso-2,6-diaminopimeloyl-D-alanyl-D-alanine; UDP-N-Acetylmuramoyl-L-alanyl-D-glutamyl-L-lysyl-D-alanyl-D-alanine; Undecaprenyl phosphate; Undecaprenyl-diphospho-N-acetylmuramoyl-(N-acetylglucosamine)-L-alanyl-D-glutaminyl-meso-2,6-diaminopimeloyl-D-alanyl-D-alanine; Undecaprenyl-diphospho-N-acetylmuramoyl-L-alanyl-D-glutamyl-meso-2,6-diaminopimeloyl-D-alanyl-D-alanine; Uridine 5'-monophosphate

## Gene Ontology
Component: cell part; integral to membrane; intrinsic to membrane; membrane; membrane part
Function: catalytic activity; phospho-N-acetylmuramoyl-pentapeptide-transferase activity; phosphotransferase activity, for other substituted phosphate groups; transferase activity; transferase activity, transferring phosphorus-containing groups
Process: aminoglycan metabolic process; carbohydrate metabolic process; glycosaminoglycan metabolic process; metabolic process; peptidoglycan biosynthetic process; peptidoglycan metabolic process; polysaccharide metabolic process; primary metabolic process